rbm22 (ZFIN:ZDB-GENE-040426-2298)
GO-CAM causal activity model. Organism: Danio rerio.

Annotated activities:
- rbm22 acts causally upstream of or within chordate embryonic development [mutant phenotype: PMID 20013661]
Other statements:
- rbm22 (located in nucleus) [direct assay: PMID 17045351]